A KEGG ortholog group

Functional classification
KEGG Orthology (KO) > Brite Hierarchies > Protein families: metabolism > Glycosyltransferases
Enzymes > 2. Transferases > 2.4  Glycosyltransferases > 2.4.1  Hexosyltransferases > 2.4.1.212  this ortholog
Glycosyltransferases > Glycan extension > O-Glycan

This ortholog is hyaluronan synthase.
KEGG ortholog K00752
Symbol: hasA
EC: 2.4.1.212

Genes in model organisms
Homo sapiens (human): HAS1, HAS2, HAS3
Mus musculus (house mouse): Has1, Has2, Has3
Rattus norvegicus (rat): Has2, Has3, Has1
Danio rerio (zebrafish): has2, has3, has1

Cross-references
COG: COG1215
GO: 0050501
TC: 4.D.1.1.4 4.D.1.1.5 4.D.1.1.10
CAZy: GT2

References
DeAngelis PL et al. Molecular cloning, identification, and sequence of the hyaluronan synthase gene from group A Streptococcus pyogenes. J Biol Chem 268:19181-4 (1993) PMID:8366070
